superpathway of histidine, purine, and pyrimidine biosynthesis

Organism: Saccharomyces cerevisiae S288C
Source: YeastPathways SGD 22.5

Steps:
[PRPP biosynthesis]
1. D-ribose 5-phosphate + ATP => H+ + 5-phospho-α-D-ribose 1-diphosphate + AMP (EC 2.7.6.1; PRPPSYN-RXN)
   enzyme: ribose-phosphate pyrophosphokinase, gene not recorded; evidence: experimental, PMID 15280369
   enzyme: phosphoribosylpyrophosphate synthetase, gene not recorded; evidence: experimental, PMID 15280369
   enzyme: ribose phosphate diphosphokinase, gene not recorded; evidence: experimental, PMID 15280369
[L-histidine biosynthesis]
2. ATP + 5-phospho-α-D-ribose 1-diphosphate <=> 1-(5-phospho-β-D-ribosyl)-ATP + diphosphate (EC 2.4.2.17; ATPPHOSPHORIBOSYLTRANS-RXN)
   enzyme: ATP phosphoribosyltransferase, encoded by HIS1 (YER055C)
3. 1-(5-phospho-β-D-ribosyl)-ATP + H2O => 1-(5-phospho-β-D-ribosyl)-AMP + diphosphate + H+ (EC 3.6.1.31; HISTPRATPHYD-RXN)
   enzyme: phosphoribosyl-ATP pyrophosphatase, encoded by HIS4 (YCL030C)
4. 1-(5-phospho-β-D-ribosyl)-AMP + H2O => 1-(5-phospho-β-D-ribosyl)-5-[(5-phosphoribosylamino)methylideneamino]imidazole-4-carboxamide (EC 3.5.4.19; HISTCYCLOHYD-RXN)
   enzyme: phosphoribosyl-AMP cyclohydrolase, encoded by HIS4 (YCL030C)
5. 1-(5-phospho-β-D-ribosyl)-5-[(5-phosphoribosylamino)methylideneamino]imidazole-4-carboxamide => phosphoribulosylformimino-AICAR-phosphate (EC 5.3.1.16; PRIBFAICARPISOM-RXN)
   enzyme: phosphoribosyl-5-amino-1-phosphoribosyl-4-imidazolecarboxiamide, encoded by HIS6 (YIL020C)
6. phosphoribulosylformimino-AICAR-phosphate + L-glutamine => H+ + L-glutamate + D-erythro-imidazole-glycerol-phosphate + 5-amino-1-(5-phospho-D-ribosyl)imidazole-4-carboxamide (EC 4.3.2.10; GLUTAMIDOTRANS-RXN)
   enzyme: imidazoleglycerol-phosphate synthase, encoded by HIS7 (YBR248C)
7. D-erythro-imidazole-glycerol-phosphate => imidazole acetol-phosphate + H2O (EC 4.2.1.19; IMIDPHOSDEHYD-RXN)
   enzyme: imidazole glycerol-phosphate dehydratase, encoded by HIS3 (YOR202W)
8. imidazole acetol-phosphate + L-glutamate <=> L-histidinol phosphate + 2-oxoglutarate (EC 2.6.1.9; HISTAMINOTRANS-RXN)
   enzyme: histidinol-phosphate aminotransferase, encoded by HIS5 (YIL116W)
9. L-histidinol phosphate + H2O => histidinol + phosphate (EC 3.1.3.15; HISTIDPHOS-RXN)
   enzyme: histidinolphosphatase, encoded by HIS2 (YFR025C)
10. histidinol + NAD+ <=> histidinal + NADH + H+ (EC 1.1.1.23; HISTOLDEHYD-RXN)
   enzyme: histidinol dehydrogenase, encoded by HIS4 (YCL030C)
11. histidinal + NAD+ + H2O => 2 H+ + L-histidine + NADH (EC 1.1.1.23; HISTALDEHYD-RXN)
   enzyme: histidinol dehydrogenase, encoded by HIS4 (YCL030C)
[5-aminoimidazole ribonucleotide biosynthesis II]
12. 5-phospho-α-D-ribose 1-diphosphate + L-glutamine + H2O <=> 5-phospho-β-D-ribosylamine + diphosphate + L-glutamate (EC 2.4.2.14; PRPPAMIDOTRANS-RXN)
   enzyme: phosphoribosylpyrophosphate amidotransferase, encoded by ADE4 (YMR300C); cofactors: Mg2+; inhibited by ADP (competitive), Fe2+, ITP, ATP, Co2+, Zn2+, Ca2+, GTP, AMP (allosteric); Km 5-phospho-α-D-ribose 1-diphosphate 110 µM, L-glutamine 1250 µM; evidence: experimental, PMID 6376509, 4322810
13. ATP + 5-phospho-β-D-ribosylamine + glycine => H+ + ADP + phosphate + N1-(5-phospho-β-D-ribosyl)glycinamide (EC 6.3.4.13; GLYRIBONUCSYN-RXN)
   enzyme: phosphoribosylglycinamidine synthetase, encoded by ADE5,7 (YGL234W); cofactors: Mg2+, K+; inhibited by AMP (competitive); evidence: experimental, PMID 8600995
14. an N10-formyltetrahydrofolate + N1-(5-phospho-β-D-ribosyl)glycinamide <=> a tetrahydrofolate + N2-formyl-N1-(5-phospho-β-D-ribosyl)glycinamide + H+ (EC 2.1.2.2; GART-RXN)
   enzyme: phosphoribosylglycinamide formyltransferase, encoded by ADE8 (YDR408C); evidence: experimental, PMID 4581491
15. ATP + N2-formyl-N1-(5-phospho-β-D-ribosyl)glycinamide + L-glutamine + H2O => H+ + L-glutamate + ADP + phosphate + 2-(formamido)-N1-(5-phospho-β-D-ribosyl)acetamidine (EC 6.3.5.3; FGAMSYN-RXN)
   enzyme: phosphoribosylformylglycinamidine synthetase, encoded by ADE6 (YGR061C); evidence: experimental, PMID 1743513
16. ATP + 2-(formamido)-N1-(5-phospho-β-D-ribosyl)acetamidine => H+ + ADP + phosphate + 5-amino-1-(5-phospho-β-D-ribosyl)imidazole (EC 6.3.3.1; AIRS-RXN)
   enzyme: phosphoribosylformylglycinamidine cyclo-ligase, encoded by ADE5,7 (YGL234W); cofactors: Mg2+, K+; inhibited by AMP (competitive); evidence: experimental, PMID 8600995
[inosine-5'-phosphate biosynthesis I]
17. 5-amino-1-(5-phospho-β-D-ribosyl)imidazole + CO2 <=> 2 H+ + 5-amino-1-(5-phospho-D-ribosyl)imidazole-4-carboxylate (EC 4.1.1.21; AIRCARBOXY-RXN)
   enzyme: phosphoribosylaminoimidazole carboxylase, encoded by ADE2 (YOR128C); evidence: experimental, PMID 2253890
18. ATP + 5-amino-1-(5-phospho-D-ribosyl)imidazole-4-carboxylate + L-aspartate => H+ + ADP + phosphate + 5'-phosphoribosyl-4-(N-succinocarboxamide)-5-aminoimidazole (EC 6.3.2.6; SAICARSYN-RXN)
   enzyme: phosphoribosylaminoimidazolesuccinocarboxamide synthase, encoded by ADE1 (YAR015W); cofactors: Mg2+; inhibited by 5-amino-1-(5-phospho-D-ribosyl)imidazole-4-carboxamide (competitive), UTP, 5-amino-1-(5-phospho-β-D-ribosyl)imidazole (competitive), CTP; evidence: experimental. Note: Phosphoribosylamidoimidazole-succinocarboxamide synthase catalyzes the seventh reaction in purine biosynthesis. The enzyme from yeast has been crystallized [PMID 9551557, 1420588, 2684279].
19. 5'-phosphoribosyl-4-(N-succinocarboxamide)-5-aminoimidazole => fumarate + 5-amino-1-(5-phospho-D-ribosyl)imidazole-4-carboxamide (EC 4.3.2.2; AICARSYN-RXN)
   enzyme: 5'-phosphoribosyl-4-(N-succinocarboxamide)-5-aminoimidazole lyase, encoded by ADE13 (YLR359W); evidence: experimental
20. an N10-formyltetrahydrofolate + 5-amino-1-(5-phospho-D-ribosyl)imidazole-4-carboxamide => a tetrahydrofolate + 5-formamido-1-(5-phospho-D-ribosyl)-imidazole-4-carboxamide (EC 2.1.2.3; AICARTRANSFORM-RXN)
   enzyme: phosphoribosylaminoimidazolecarboxamide formyltransferase, encoded by ADE17 (YMR120C), ADE16 (YLR028C); evidence: experimental, PMID 10877846
21. 5-formamido-1-(5-phospho-D-ribosyl)-imidazole-4-carboxamide => IMP + H2O (EC 3.5.4.10; IMPCYCLOHYDROLASE-RXN)
   enzyme: inosine monophosphate cyclohydrolase, encoded by ADE17 (YMR120C), ADE16 (YLR028C); evidence: experimental, PMID 10877846
[adenosine ribonucleotides de novo biosynthesis]
22. L-aspartate + IMP + GTP => 2 H+ + adenylo-succinate + phosphate + GDP (EC 6.3.4.4; ADENYLOSUCCINATE-SYNTHASE-RXN)
   enzyme: adenylosuccinate synthetase, encoded by ADE12 (YNL220W); cofactors: Mg2+; inhibited by ATP, GMP (competitive), chloride, Zn2+, ADP, hydroxylamine (competitive), GDP (competitive), Mn2+, AMP; evidence: experimental. Note: Adenylosuccinate synthetase catalyzes the first reaction in the synthesis of AMP [PMID 9668204, 10417315].
23. adenylo-succinate => fumarate + AMP (EC 4.3.2.2; AMPSYN-RXN)
   enzyme: adenylosuccinate lyase, encoded by ADE13 (YLR359W); evidence: experimental
24. AMP + ATP <=> 2 ADP (EC 2.7.4.3; ADENYL-KIN-RXN)
   enzyme: bifunctional uridylate/adenylate kinase, encoded by URA6 (YKL024C)
   enzyme: AMP kinase, encoded by ADK1 (YDR226W); cofactors: Mg2+; Km ADP 270 µM, ATP 54 µM, AMP 58 µM; evidence: experimental, PMID 3004985, 2848829
[adenosine deoxyribonucleotides de novo biosynthesis II]
25. ADP + a reduced thioredoxin => dADP + an oxidized thioredoxin + H2O (EC 1.17.4.1; ADPREDUCT-RXN)
   enzyme: ADP reductase, encoded by RNR2 (YJL026W) + RNR4 (YGR180C) + RNR1 (YER070W); evidence: experimental, PMID 10716984
26. dADP + ATP => dATP + ADP (EC 2.7.4.6; DADPKIN-RXN)
   enzyme: dADP kinase, encoded by YNK1 (YKL067W); evidence: experimental, PMID 1659321
27. formate + ATP + H+ => CO2 + dATP + H2O (EC 1.1.98.6; RXN0-745)
[guanosine ribonucleotides de novo biosynthesis]
28. H2O + NAD+ + IMP <=> XMP + NADH + H+ (EC 1.1.1.205; IMP-DEHYDROG-RXN)
   enzyme: IMP dehydrogenase, encoded by IMD4 (YML056C), IMD3 (YLR432W), IMD2 (YHR216W)
29. XMP + H2O + L-glutamine + ATP => 2 H+ + L-glutamate + GMP + diphosphate + AMP (EC 6.3.5.2; GMP-SYN-GLUT-RXN)
   enzyme: GMP synthase, encoded by GUA1 (YMR217W); evidence: experimental, PMID 8112582
30. GMP + ATP <=> GDP + ADP (EC 2.7.4.8; GUANYL-KIN-RXN)
   enzyme: GMP kinase, encoded by GUK1 (YDR454C); cofactors: Mg2+; Km GDP 97 µM, ADP 17 µM, GMP 91 µM, ATP 200 µM; evidence: experimental, PMID 6118179, 1334480, 8910414
31. GDP + ATP => GTP + ADP (EC 2.7.4.6; GDPKIN-RXN)
   enzyme: GDP kinase, encoded by YNK1 (YKL067W); evidence: experimental, PMID 1659321
[guanosine deoxyribonucleotides de novo biosynthesis II]
32. GDP + a reduced thioredoxin => dGDP + an oxidized thioredoxin + H2O (EC 1.17.4.1; GDPREDUCT-RXN)
   enzyme: GDP reductase, encoded by RNR2 (YJL026W) + RNR4 (YGR180C) + RNR1 (YER070W); evidence: experimental, PMID 10716984
33. dGDP + ATP => dGTP + ADP (EC 2.7.4.6; DGDPKIN-RXN)
   enzyme: dGDP kinase, encoded by YNK1 (YKL067W); Km dGDP 250 µM; evidence: experimental, PMID 1659321
34. formate + GTP + H+ => dGTP + CO2 + H2O (EC 1.1.98.6; RXN0-746)
[UMP biosynthesis I]
35. 2 ATP + L-glutamine + hydrogencarbonate + H2O => L-glutamate + carbamoyl phosphate + 2 ADP + phosphate + 2 H+ (EC 6.3.5.5; CARBPSYN-RXN)
   enzyme: carbamoyl-phosphate synthetase, gene not recorded (protein CPX-579); evidence: PMID 8626695
   enzyme: carbamoyl phosphate synthase, encoded by URA2 (YJL130C); inhibited by UTP (allosteric); evidence: experimental, PMID 9489999
36. L-aspartate + carbamoyl phosphate => H+ + N-carbamoyl-L-aspartate + phosphate (EC 2.1.3.2; ASPCARBTRANS-RXN)
   enzyme: aspartate carbamoyltransferase, encoded by URA2 (YJL130C); activated by UTP (allosteric); evidence: experimental, PMID 9489999
37. H+ + N-carbamoyl-L-aspartate => (S)-dihydroorotate + H2O (EC 3.5.2.3; DIHYDROOROT-RXN)
   enzyme: dihydrooratase, encoded by URA4 (YLR420W); evidence: experimental, PMID 2897615
38. (S)-dihydroorotate + fumarate => orotate + succinate (EC 1.3.98.1; RXN-9929)
   enzyme: dihydroorotate dehydrogenase, encoded by URA1 (YKL216W); Km fumarate 115 µM, (S)-dihydroorotate 16 µM; evidence: experimental, PMID 17617217, 10871048
39. 5-phospho-α-D-ribose 1-diphosphate + orotate => orotidine 5'-phosphate + diphosphate (EC 2.4.2.10; OROPRIBTRANS-RXN)
   enzyme: orotate phosphoribosyltransferase, encoded by URA5 (YML106W); evidence: experimental, PMID 2651891
   enzyme: orotate phosphoribosyltransferase, encoded by URA10 (YMR271C); evidence: experimental, PMID 2182197
40. H+ + orotidine 5'-phosphate => CO2 + UMP (EC 4.1.1.23; OROTPDECARB-RXN)
   enzyme: orotidine-5'-phosphate decarboxylase, encoded by URA3 (YEL021W); inhibited by 1-(5'-phospho-β-D-ribofuranosyl)barbiturate; Km orotidine 5'-phosphate 0.7 µM; evidence: experimental, PMID 370827
[UTP and CTP de novo biosynthesis]
41. ATP + UMP => ADP + UDP (EC 2.7.4.22, 2.7.4.14; RXN-12002)
   enzyme: bifunctional thymidylate/uridylate kinase, encoded by CDC8 (YJR057W)
   enzyme: UMP kinase, encoded by URA6 (YKL024C); evidence: experimental, PMID 1655742
42. UDP + ATP => UTP + ADP (EC 2.7.4.6; UDPKIN-RXN)
   enzyme: UDP kinase, encoded by YNK1 (YKL067W); Km UDP 280 µM; evidence: experimental, PMID 1659321
43. L-glutamine + H2O + UTP + ATP => 2 H+ + ADP + phosphate + CTP + L-glutamate (EC 6.3.4.2; CTPSYN-RXN)
   enzyme: CTP synthase, encoded by URA7 (YBL039C), URA8 (YJR103W)

Genes (47): HIS1, HIS4, HIS6, HIS7, HIS3, HIS5, HIS2, ADE4, ADE57, ADE8, ADE6, ADE2, ADE1, ADE13, ADE17, ADE16, ADE12, URA6, ADK1, RNR2, RNR4, RNR1, YNK1, IMD4, IMD3, IMD2, GUA1, GUK1, URA2, URA4, URA1, URA5, URA10, URA3, CDC8, URA7, URA8, ADK2, RNR3, PRS4, PRS2, PRS3, PRS1, PRS5, TRX1, TRX2, TRX3

Identifier: PRPP-PWY-1
Sub-pathways: UMP biosynthesis I; PRPP biosynthesis; superpathway of pyrimidine ribonucleotides de novo biosynthesis; superpathway of purine nucleotides de novo biosynthesis II; L-histidine biosynthesis
